HexR regulon
Pseudomonas putida KT2440, RegPrecise 3

Biological process: Central carbohydrate metabolism
Effector: 2-keto-3-deoxy-6-phosphogluconate
Regulator family: RpiR
Regulator locus tag: PP_1021
Regulog: HexR - Pseudomonadaceae
Regulator type: Transcription factor
Regulation mode: repressor (activator)
Size: 9 genes in 4 operons
Method: comparative genomics reconstruction; positions are relative to the first gene's start codon

Regulated operons:
Operon hexR
  Site: ATGTAGT-(7)-ACAACAT at -138 (score 7.8)
  hexR (PP_1021): Central carbohydrate metabolism transcription regulator HexR, RpiR family
Operon edd-glk-gltR-gltS
  Sites: TTGTTGT-(7)-ACAAGAT at -203 (score 7.5); ATtTTGT-(8)-ACAACga at -142 (score 7)
  edd (PP1010): Phosphogluconate dehydratase (EC 4.2.1.12)
  glk (PP1011): Glucokinase (EC 2.7.1.2)
  gltR (PP1012): DNA-binding response regulator GltR, controls specific porins for the entry of glucose
  gltS (PP1013): Integral membrane sensor signal transduction histidine kinase (EC 2.7.13.3), glucose catabolism cluster
Operon gapA
  Sites: TCGTTGT-(8)-ACAAAAT at -145 (score 7); ATCTTGT-(7)-ACAACAA at -82 (score 7.5)
  gapA (PP1009): NAD-dependent glyceraldehyde-3-phosphate dehydrogenase (EC 1.2.1.12)
Operon zwf-pgl-eda
  Site: ATGTTGT-(7)-ACTACAT at -85 (score 7.8)
  zwf (PP1022): Glucose-6-phosphate 1-dehydrogenase (EC 1.1.1.49)
  pgl (PP1023): 6-phosphogluconolactonase (EC 3.1.1.31), eukaryotic type
  eda (PP1024): 4-Hydroxy-2-oxoglutarate aldolase (EC 4.1.3.16) / 2-dehydro-3-deoxyphosphogluconate aldolase (EC 4.1.2.14)
